two-component system, sensor histidine kinase and response regulator
KEGG ortholog K11356
Symbol: cikA
EC: 2.7.13.3

[Pathways]
Two-component system (map02020)

[Genes in model organisms]
Synechocystis sp. PCC 6803: slr1969
